Pathway figure: Cardiac hypertrophy (a) and cardiac fibrosis (b) signaling pathways
Paper: A Review of the Molecular Mechanisms Underlying the Development and Progression of Cardiac Remodeling. Leonardo Schirone, et al. Oxid Med Cell Longev. 2017;2017:3920195. PMC5511646, F2
Candidate Homo sapiens genes, from OCR of the figure and alias matching: GSK3B, HDAC5, GATA4

Caption: Cardiac hypertrophy (a) and cardiac fibrosis (b) signaling pathways. Several molecules participate in the modulation of genes involved in cardiac hypertrophy. The transcription factor NFAT, responsible for cardiac hypertrophy, is positively regulated through calmodulin/calcineurin. In contrast, GSK3β inhibits cytoplasm-nucleus translocation of NFAT. HDAC4/HDAC5 also represses transcriptional activity of hypertrophic signals. Angiotensin II is the main mediator of cardiac fibrosis; AT1 receptor and ROS lead to TGFβ activation. This latter, through a SMAD-dependent or -independent pathway, activates the fibrotic genetic program, which consists in fibroblast proliferation, leukocyte infiltration, matrix degradation, collagen deposition, and myofibroblastic transdifferentiation.
